technetium 99m tricarbonyl 4-((2-methoxyphenyl)piperazin-1-yl)dithioformate
Mus musculus, Comparative Toxicogenomics Database, MeSH C518393

Technetium 99m tricarbonyl 4-((2-methoxyphenyl)piperazin-1-yl)dithioformate binds to protein:
- Htr1a (PMID 17074495)
